Organism: Homo sapiens
Category: Signaling

Proteins
Mitogen-activated protein kinase kinase kinase 2 (MAP3K2, Q9Y2U5)

Pathway: MEKK2 IL6 (PW124209)